Relations of Homo sapiens MIR4701 in Comparative Toxicogenomics Database, through Pathway Commons

MIR4701 is affected by 17beta-estradiol [PMID 30328349].